A biochemical reaction

[Equation]
L-Tyrosine <=> 3-Amino-3-(4-hydroxyphenyl)propanoate

[Compounds]
* L-Tyrosine (C00082, C9H11NO3)
* 3-Amino-3-(4-hydroxyphenyl)propanoate (C04368, C9H11NO3)

[Substrate-product pairs]
* L-Tyrosine / 3-Amino-3-(4-hydroxyphenyl)propanoate (RC00366)

[Pathways]
* Tyrosine metabolism (map00350)

The reaction described above: L-tyrosine 2,3-aminomutase
KEGG reaction R00739

[Enzymes]
* tyrosine 2,3-aminomutase (EC 5.4.3.6)

[Cross-references]
* RHEA: 15784
